Possible Homo sapiens genes, matched automatically to the figure's text: FZD3, FZD6, APC, CTNNB1, GSK3B, DVL1, DVL3, SOS2, BAD, CASP9, CASP3, RHO, RALGDS, DCC, APPL1, MSH2, SMAD2, SMAD3, SMAD4, TGFBR1, BAX, BCL2

Caption: Genes involved in CRC pathway. Up-regulated (red) and down-regulated genes (blue) of the CRC pathway (KEGG id: hsa05210). TCF7 and LEF1 glyphs are condensed in TCF/LEF; PIK3R2, PIK3CG, PIK3CD in PI3K and MAPK10 in JNK, being JNK3 one of its synonyms. As to PI3K bicolour representation, PIK3R2, was up-regulated, while PIK3CG and PIK3CD were down-regulated in tumour tissues.
Paper: Multifaceted enrichment analysis of RNA–RNA crosstalk reveals cooperating micro-societies in human colorectal cancer. Tommaso Mazza, et al. Nucleic Acids Res. 2016 May 19;44(9):4025-4036. PMC4872111, F1
Pathway figure: Genes involved in CRC pathway
